A KEGG ortholog group

Name of this ortholog: kinetochore protein Fta7
KEGG ortholog K11697
Symbol: FTA7, CNL3

## Genes in model organisms
* Schizosaccharomyces pombe (fission yeast): fta7
